KCNJ4
Organism: Homo sapiens
Protein name: Inward rectifier potassium channel 4

Ligands in cell-cell communication lists:
1. IL16 (Pro-interleukin-16): listed by Baccin 2019 (via LIANA), CellTalkDB, Cellinker (via LIANA), LIANA consensus, LRdb, NicheNet v1, NicheNet v2, OmniPath ligrecextra, Ramilowski 2015, iTALK; literature supported; predicted; cytokine; PMID 10479680
2. LIN7C (Protein lin-7 homolog C): listed by CellTalkDB, LIANA consensus, LRdb, NicheNet v2, OmniPath ligrecextra, Ramilowski 2015, iTALK; putative; PMID 32196115
3. Arachidonic acid: listed by MEBOCOST, MetaLinksDB; metabolite channel; metabolite activation
4. CE(18:1(11Z)): listed by MetaLinksDB; metabolite inhibition; score 851
5. Ethanol: listed by MetaLinksDB; metabolite activation; score 786
6. LIN7B (Protein lin-7 homolog B): listed by NicheNet v2
7. Putrescine: listed by MEBOCOST; metabolite channel
8. Spermidine: listed by MEBOCOST; metabolite channel
9. Spermine: listed by MEBOCOST; metabolite channel